RIC8B
Organism: Homo sapiens
Identifier: Q9NVN3
Protein name: Chaperone Ric-8B

Regulation collected from pathway and interaction resources:
- GNAL (Guanine nucleotide-binding protein G(olf) subunit alpha) activates RIC8B [SIGNOR; PMID 33802009]
- AR (Androgen receptor) regulates transcription of RIC8B [HTRIdb; PMID 20610535]
- FOXP3 (Forkhead box protein P3) regulates transcription of RIC8B [HTRIdb; PMID 20554955]
- STAT6 (Signal transducer and activator of transcription 6) regulates transcription of RIC8B [PAZAR; PMID 21828071]
- Binding partners, no direction known: GNAQ [HPRD, Lit-BM-17; PMID 12652642]; GNAS [HINT, HPRD, Lit-BM-17; PMID 12652642, 33961781]; GNAS [HINT, HPRD, Lit-BM-17; PMID 12652642, 33961781]; GNAS [HINT, HPRD, Lit-BM-17; PMID 12652642, 33961781]; GNAS [HINT, HPRD, Lit-BM-17; PMID 12652642, 33961781]

Intercellular roles and location: intracellular